D-Galactono-1,5-lactone (cpd01734) in ModelSEED biochemistry

formula C6H10O6, charge 0, mass 178.0; SMILES O=C1O[C@H](CO)[C@H](O)[C@H](O)[C@H]1O; InChIKey PHOQVHQSTUBQQK-MGCNEYSASA-N

Synonyms: (3R,4S,5R,6R)-3,4,5-Trihydroxy-6-(hydroxymethyl)tetrahydro-2H-pyran-2-one; D-Galactono-8-lactone; D-galactonic acid delta-lactone; D-galactono-8-lactone

KEGG C02669; MetaCyc CPD-14779; ChEBI 15945

Formed in:
- NADP + Galactose <=> NADPH + H+ + D-Galactono-1,5-lactone (rxn00812, EC 1.1.1.120, 1.1.1.359)
- NAD + Galactose <=> NADH + H+ + D-Galactono-1,5-lactone (rxn12185, EC 1.1.1.121, 1.1.1.48)
- NADP + beta D-Galactose <=> NADPH + H+ + D-Galactono-1,5-lactone (rxn15128, EC 1.1.1.120)
- NADP + alpha-D-Galactose <=> NADPH + H+ + D-Galactono-1,5-lactone (rxn15129, EC 1.1.1.120)
- NAD + beta D-Galactose <=> NADH + H+ + D-Galactono-1,5-lactone (rxn15742, EC 1.1.1.121)
- NAD + alpha-D-Galactose <=> NADH + H+ + D-Galactono-1,5-lactone (rxn15743, EC 1.1.1.121)
- Galactose + NAD-P-OR-NOP <=> H+ + D-Galactono-1,5-lactone + NADH-P-OR-NOP (rxn42830)
- O2 + Galactose => H2O2 + D-Galactono-1,5-lactone (rxn44965, EC 1.1.3.5)
Consumed in:
- H2O + D-Galactono-1,5-lactone <=> H+ + D-Galactonate (rxn40356)